Schematic representations of potential mechanisms of PEBP1 in enhancing inflammatory response and neuron apoptosis after I/R injury
Phosphorylation at S153 as a Functional Switch of Phosphatidylethanolamine Binding Protein 1 in Cerebral Ischemia-Reperfusion Injury in Rats. Zhong Wang, et al. Front Mol Neurosci. 2017;10:358. PMC5671526, F8

Schematic representations of potential mechanisms of PEBP1 in enhancing inflammatory response and neuron apoptosis after I/R injury. Under normal condition, PEBP1 binds to Raf-1 and inhibits the Raf-1/MEK/ERK/NF-κB signaling pathway indirectly. Following MCAO/R, I/R stimulus induces an increase in the protein of PEBP1 and activates PKC, which in turn promotes the phosphorylation of PEBP1. The phosphorylation of PEBP1 inhibits the interaction between PEBP1 and Raf-1, and relieves the Raf-1/MEK/ERK/NF-κB signaling pathway. Subsequently, the released p-PEBP1 from Raf-1 binds to another binding partner PC-PLC. The phosphorylated PEBP1 promotes PC-PLC activation, which further enhances NF-κB signaling pathway and regulates autophagy negatively. Finally, excessive NF-κB signaling and abnormal autophagy enhance the inflammatory response and neuron apoptosis, and aggravates cerebral I/R injury. The switch of PEBP1 from Raf-1 to PC-PLC was inhibited by mutation the Ser153 of PEBP1 to alanine.

Automatic matches of the figure's words to Homo sapiens gene names (unchecked): PEBP1, IL6, IL1B
Automatic matches of the figure's words to Mus musculus gene names (unchecked): Pebp1, Il6, Il1b
